Target Deconvolution of Fenofibrate in Nonalcoholic Fatty Liver Disease Using Bioinformatics Analysis
Target Deconvolution of Fenofibrate in Nonalcoholic Fatty Liver Disease Using Bioinformatics Analysis. Ali Mahmoudi, et al. Biomed Res Int. 2021;2021:3654660. PMC8720586, F3

Visualizing protein interactions with fenofibrate in the NAFLD pathway with high confidence (0.7) based on the STITCH score. The intensity of color illustrates the degree of interaction of fenofibrate with the targets.

Text mining of the figure suggests these Homo sapiens genes: LEP, RARA, INS, INSR, AR, RELA, CEBPA, AN, ATF4, BAX
